Organism: Homo sapiens
Category: Metabolic

## Description
Metabolites of Fexofenadine are predicted with biotransformer.

## Proteins
Cytochrome P450 3A4 (CYP3A4, P08684)

## Compounds and other labels in the diagram
Fexofenadine; Liver

## References
PMID 35536252

Pathway: Fexofenadine Predicted Metabolism Pathway new (PW176041)